DEA (cpd07886) in ModelSEED biochemistry

formula C10H15N, charge 0, mass 149.0; SMILES CCc1cccc(CC)c1N; InChIKey FOYHNROGBXVLLX-UHFFFAOYSA-N

Synonyms: 2,6-Diethylaniline; 2,6-diethylaniline

KEGG C11001; MetaCyc CPD-18946

Formed in:
- H2O + 2-chloro-N-(2,6-diethylphenyl)acetamide <=> H+ + Chloroacetic acid + DEA (rxn47886)
Consumed in:
- DEA => Aniline (rxn44462)